Regulator: PKCtheta/Nfix
Type: complex
Organism: Homo sapiens
Identifier: SIGNOR-C121
Members: PRKCQ, NFIX

Targets:
PKCtheta/Nfix (complex) up-regulates the activity of MEF2A by phosphorylation. PMID 20178747